SynGO synapse annotation of tom-1
Organism: Caenorhabditis elegans
Type: Gene Ontology causal activity model
Rationale: tomosyn is a negative regulator of synaptic vesicle priming. in null worms the synaptic evoked response is increased and broader and compensates the reduced response of the known priming factor Munc13. Experimental description: title paper
Gene products: tom-1

Annotated activities:
1. activity of tom-1 [knockout, patch-clamp recording: PMID 16895441]
   part of: regulation of synaptic vesicle priming (occurs in neuromuscular junction) [PMID 16895441]